A lipid-related gene of Danio rerio (LIPID MAPS Proteome Database).

EC Number: 1.1.1.62
Catalytic Activity: 17-beta-estradiol + NAD(P)(+) = estrone + NAD(P)H.
Function: Catalyzes the transformation of estrone (E1) into estradiol (E2), suggesting a central role in estrogen formation. {ECO:0000250}.
Pathway: Steroid biosynthesis; estrogen biosynthesis.
Similarity: Belongs to the short-chain dehydrogenases/reductases (SDR) family. 17-beta-HSD 3 subfamily. {ECO:0000305}.
Subcellular Location: Endoplasmic reticulum membrane {ECO:0000250}; Multi-pass membrane protein {ECO:0000250}.
KEGG pathways: Biosynthesis of unsaturated fatty acids; Fatty acid elongation; Steroid hormone biosynthesis
GO function: estradiol 17-beta-dehydrogenase activity (IEA)
GO process: estrogen biosynthetic process (IEA)
GO component: endoplasmic reticulum (IEA); integral component of membrane (IEA)
Domains: Glucose/ribitol dehydrogenase; NAD(P)-binding domain; Short-chain dehydrogenase/reductase SDR; Short-chain dehydrogenase/reductase, conserved site

This is hsd17b12a, hydroxysteroid (17-beta) dehydrogenase 12a (Danio rerio).